A KEGG ortholog group

## Pathways
* ECM-receptor interaction (map04512)

The ortholog described above: matrix extracellular phosphoglycoprotein
KEGG ortholog K26442
Symbol: MEPE

## Genes in model organisms
* Homo sapiens (human): MEPE
* Mus musculus (house mouse): Mepe
* Rattus norvegicus (rat): Mepe

## Cross-references
* GO: 1990430

## References
* Zhang P et al. MEPE/OF45 as a new target for sensitizing human tumour cells to DNA damage inducers. Br J Cancer 102:862-6 (2010) doi:10.1038/sj.bjc.6605572
* David V et al. Matrix extracellular phosphoglycoprotein (MEPE) is a new bone renal hormone and vascularization modulator. Endocrinology 150:4012-23 (2009) doi:10.1210/en.2009-0216
